D-Glycerate 2-phosphate = D-Glycerate 3-phosphate ( Glycolysis and Gluconeogenesis )

Organism: Homo sapiens
Source: INOH (Pathway Commons 12) MI0025737

Steps:

1. Isomerization
Inputs: D-Glycerate 3-phosphate
Outputs: D-Glycerate 2-phosphate
Reversible.
Compartment: cell
Catalyst: PGAM2 | BPGM | PGAM1
Where:
  D-Glycerate 3-phosphate = 3-phospho-D-glyceric acid
  D-Glycerate 2-phosphate = 2-phospho-D-glyceric acid
Follows, from another pathway: D-Glycerate 2-phosphate = Phosphoenol-pyruvic acid + H2O ( Glycolysis and Gluconeogenesis ); ATP + D-Glycerate 3-phosphate = ADP + 1,3-Bisphospho-D-glyceric acid ( Glycolysis and Gluconeogenesis )

Participating genes (3): BPGM, PGAM1, PGAM2